One subsystem of iCstr1054FB23 (BioModels MODEL2304270001), a genome-scale metabolic model of Corynebacterium striatum: 15 reactions and 15 genes.

reaction | equation | compartment | EC | gene rule | PMID
L-aspartate oxidase | L-Aspartate + O2 -> Hydrogen peroxide + Iminoaspartate | default | 1.4.3.16 | I6I11_13550 | -
Quinolinate synthase | Dihydroxyacetone phosphate + Iminoaspartate -> 2 H2O + Phosphate + Quinolinate + H+ | default | 2.5.1.72 | I6I11_13545 | -
Nicotinate-nucleotide diphosphorylase (carboxylating) | 2 H+ + 5-Phospho-alpha-D-ribose 1-diphosphate + Quinolinate -> CO2 + Nicotinate D-ribonucleotide + Diphosphate | default | 2.4.2.19 | I6I11_13555 | -
Nicotinate-nucleotide adenylyltransferase | ATP + H+ + Nicotinate D-ribonucleotide <-> Deamino-NAD+ + Diphosphate | default | 2.7.7.1, 2.7.7.18 | I6I11_05700 | -
Deamino-NAD+ nucleotidohydrolase | Deamino-NAD+ + H2O -> AMP + 2 H+ + Nicotinate D-ribonucleotide | default | 3.6.1.22, 3.6.1.9 | I6I11_13130 | -
NAD synthase (nh3) | ATP + Deamino-NAD+ + Ammonium -> AMP + H+ + NAD+ + Diphosphate | default | 6.3.1.5, 6.3.5.1 | I6I11_06415 | -
NAD diphosphatase | H2O + NAD+ -> AMP + 2 H+ + NMN | default | 3.6.1.22, 3.6.1.9 | I6I11_13130 or I6I11_01610 | -
Nicotinamide-nucleotide adenylyltransferase | ATP + H+ + NMN -> NAD+ + Diphosphate | default | 2.7.7.1, 2.7.7.18 | I6I11_05700 | -
Nicotinamide-nucleotide amidase | H2O + NMN -> Ammonium + Nicotinate D-ribonucleotide | default | 3.5.1.42 | I6I11_03900 | -
NAD kinase | ATP + NAD+ -> ADP + H+ + NADP+ | default | 2.7.1.23 | I6I11_02770 | -
NAD nucleosidase | H2O + NAD+ -> ADPribose + H+ + Nicotinamide | default | 3.2.2.5, 3.2.2.6, 3.5.1.- | - | -
Nicotinamidase | H2O + Nicotinamide -> Nicotinate + Ammonium | default | 3.5.1.19 | I6I11_06190 | -
Nucleotide phosphatase | H+ + Nicotinate + Alpha-D-Ribose 1-phosphate -> Nicotinate D-ribonucleoside + Phosphate | default | 2.4.2.1 | - | -
Succinate-semialdehyde dehydrogenase (NAD) | H2O + NAD+ + Succinic semialdehyde -> 2 H+ + NADH + Succinate | default | 1.2.1.16, 1.2.1.24 | I6I11_08940 or I6I11_12850 or I6I11_12860 or I6I11_00815 | -
Succinate-semialdehyde dehydrogenase (NADP) | H2O + NADP+ + Succinic semialdehyde -> 2 H+ + NADPH + Succinate | default | 1.2.1.16, 1.2.1.79 | I6I11_08940 or I6I11_09890 or I6I11_12850 or I6I11_12860 or I6I11_00815 | -

Subsystem: Nicotinate and nicotinamide metabolism